# Malonamoyl-CoA + 8 Malonyl-CoA + Acyl-carrier protein <=> 18-Carbamoyl-3,5,7,9,11,13,15,17-octaoxooctadecanoyl-[acp] + 8 CO2 + 9 CoA
KEGG reaction R06641

[Equation]
Malonamoyl-CoA + 8 Malonyl-CoA + Acyl-carrier protein <=> 18-Carbamoyl-3,5,7,9,11,13,15,17-octaoxooctadecanoyl-[acp] + 8 CO2 + 9 CoA

[Compounds]
- CoA (C00010, C21H36N7O16P3S)
- CO2 (C00011, CO2)
- Malonyl-CoA (C00083, C24H38N7O19P3S)
- Acyl-carrier protein (C00229, HSR)
- Malonamoyl-CoA (C06625, C24H39N8O18P3S)
- 18-Carbamoyl-3,5,7,9,11,13,15,17-octaoxooctadecanoyl-[acp] (C12441, C19H20NO10SR)

[Substrate-product pairs]
- CoA / Malonyl-CoA (RC00004)
- CoA / Malonamoyl-CoA (RC00004)
- Acyl-carrier protein / 18-Carbamoyl-3,5,7,9,11,13,15,17-octaoxooctadecanoyl-[acp] (RC00039)
- Malonamoyl-CoA / 18-Carbamoyl-3,5,7,9,11,13,15,17-octaoxooctadecanoyl-[acp] (RC02728)
- Malonyl-CoA / 18-Carbamoyl-3,5,7,9,11,13,15,17-octaoxooctadecanoyl-[acp] (RC02931)
- Malonyl-CoA / 18-Carbamoyl-3,5,7,9,11,13,15,17-octaoxooctadecanoyl-[acp] (RC02932)

[Enzymes]
- (EC 2.3.1.-)

[Orthologs]
- minimal PKS ketosynthase (KS/KS alpha) (actI1, oxyA, K05551)
- minimal PKS chain-length factor (CLF/KS beta) (actI2, oxyB, K05552)
- minimal PKS acyl carrier protein (actI3, oxyC, K05553)

[Comment]
- minimal PKS, oxyABC (otcY1-2+otcY1-1+otcY1-3)
- There are two proposed pathways for biosynthesis of the malonamate starter unit (see R11516).
